One subsystem of iUMN146_1321, a genome-scale metabolic model of Escherichia coli UM146: 228 reactions and 180 genes (part 1 of 2).

1. Acyl-carrier protein synthase, EC 2.7.8.7
   Apoprotein + CoA → Acyl carrier protein + H+ + Adenosine 3',5'-bisphosphate  (cytosol)
   Genes: UM146_17500 or acpS [UM146_03905]

2. 4-amino-4-deoxychorismate synthase, EC 2.6.1.85
   Chorismate + L-Glutamine → 4-amino-4-deoxychorismate + L-Glutamate  (cytosol)
   Genes: UM146_16880 and UM146_08110

3. 4-aminobenzoate synthase, EC 4.1.3.38
   4-amino-4-deoxychorismate → 4-Aminobenzoate + H+ + Pyruvate  (cytosol)
   Genes: UM146_11845

4. Dihydropteroate synthase, EC 2.5.1.15
   4-Aminobenzoate + 6-hydroxymethyl-dihydropterin pyrophosphate → Dihydropteroate + Diphosphate  (cytosol)
   Genes: folP [UM146_00495]

5. Dihydrofolate synthase, EC 6.3.2.12, 6.3.2.17
   ATP + Dihydropteroate + L-Glutamate → ADP + 7,8-Dihydrofolate + H+ + Phosphate  (cytosol)
   Genes: UM146_05235

6. Dihydrofolate reductase, EC 1.5.1.3
   7,8-Dihydrofolate + H+ + NADPH ⇌ NADP+ + 5,6,7,8-Tetrahydrofolate  (cytosol)
   Genes: UM146_09135 or folA [UM146_23020]

7. 1-deoxy-D-xylulose 5-phosphate synthase, EC 2.2.1.7
   Glyceraldehyde 3-phosphate + H+ + Pyruvate → CO2 + 1-deoxy-D-xylulose 5-phosphate  (cytosol)
   Genes: UM146_15260

8. 1-deoxy-D-xylulose reductoisomerase, EC 1.1.1.267
   1-deoxy-D-xylulose 5-phosphate + H+ + NADPH → 2-C-methyl-D-erythritol 4-phosphate + NADP+  (cytosol)
   Genes: UM146_23670

9. 2-C-methyl-D-erythritol 4-phosphate cytidylyltransferase, EC 2.7.7.60
   2-C-methyl-D-erythritol 4-phosphate + CTP + H+ → 4-(cytidine 5'-diphospho)-2-C-methyl-D-erythritol + Diphosphate  (cytosol)
   Genes: ispD [UM146_02820]

10. 4-(cytidine 5'-diphospho)-2-C-methyl-D-erythritol kinase, EC 2.7.1.148
   4-(cytidine 5'-diphospho)-2-C-methyl-D-erythritol + ATP → 2-phospho-4-(cytidine 5'-diphospho)-2-C-methyl-D-erythritol + ADP + H+  (cytosol)
   Genes: ipk [UM146_11020]

11. 2-C-methyl-D-erythritol 2,4-cyclodiphosphate synthase, EC 4.6.1.12
   2-phospho-4-(cytidine 5'-diphospho)-2-C-methyl-D-erythritol → 2-C-methyl-D-erythritol 2,4-cyclodiphosphate + CMP  (cytosol)
   Genes: ispF [UM146_02825]

12. 2C-methyl-D-erythritol 2,4 cyclodiphosphate dehydratase
   2-C-methyl-D-erythritol 2,4-cyclodiphosphate + 2 Flavodoxin reduced + H+ → 2 Flavodoxin semi oxidized + 1-hydroxy-2-methyl-2-(E)-butenyl 4-diphosphate + H2O  (cytosol)
   Genes: (UM146_02045 and ispG [UM146_04130]) or (UM146_14135 and ispG [UM146_04130])

13. 1-hydroxy-2-methyl-2-(E)-butenyl 4-diphosphate reductase (dmpp), EC 1.17.1.2
   1-hydroxy-2-methyl-2-(E)-butenyl 4-diphosphate + H+ + NADH → Dimethylallyl diphosphate + H2O + NAD+  (cytosol)
   Genes: ispH [UM146_22915]

14. Dimethylallyltranstransferase, EC 2.5.1.1
   Dimethylallyl diphosphate + Isopentenyl diphosphate → Geranyl diphosphate + Diphosphate  (cytosol)
   Genes: UM146_15255

15. Geranyltranstransferase, EC 2.5.1.10
   Geranyl diphosphate + Isopentenyl diphosphate → Farnesyl diphosphate + Diphosphate  (cytosol)
   Genes: UM146_15255

16. Heme O synthase, EC 2.5.1.-
   Farnesyl diphosphate + H2O + Protoheme → Heme O + Diphosphate  (cytosol)
   Genes: UM146_15220

17. Octaprenyl pyrophosphate synthase, EC 2.5.1.90
   Farnesyl diphosphate + 5 Isopentenyl diphosphate → All-trans-Octaprenyl diphosphate + 5 Diphosphate  (cytosol)
   Genes: UM146_00445

18. 1,4-dihydroxy-2-naphthoate octaprenyltransferase, EC 2.5.1.74
   1,4-Dihydroxy-2-naphthoate + H+ + All-trans-Octaprenyl diphosphate → 2-Demethylmenaquinol 8 + CO2 + Diphosphate  (cytosol)
   Genes: UM146_19885

19. S-adenosylmethione:2-demthylmenaquinole methyltransferase (menaquinone 8), EC 2.1.1.163
   2-Demethylmenaquinol 8 + S-Adenosyl-L-methionine → S-Adenosyl-L-homocysteine + H+ + Menaquinol 8  (cytosol)
   Genes: ubiE [UM146_19430]

20. Hydroxybenzoate octaprenyltransferase, EC 2.5.1.39
   4-Hydroxybenzoate + All-trans-Octaprenyl diphosphate → 3-Octaprenyl-4-hydroxybenzoate + Diphosphate  (cytosol)
   Genes: ubiA [UM146_20315]

21. Octaprenyl-hydroxybenzoate decarboxylase, EC 4.1.1.98
   3-Octaprenyl-4-hydroxybenzoate + H+ → 2-Octaprenylphenol + CO2  (cytosol)
   Genes: UM146_19470 and UM146_05255

22. 2-Octaprenylphenol hydroxylase
   2-Octaprenylphenol + 0.5 O2 → 2-Octaprenyl-6-hydroxyphenol  (cytosol)
   Genes: ubiB [UM146_19440]

23. 2-octaprenyl-6-hydroxyphenol methylase, EC 2.1.1.222
   2-Octaprenyl-6-hydroxyphenol + S-Adenosyl-L-methionine → 2-Octaprenyl-6-methoxyphenol + S-Adenosyl-L-homocysteine + H+  (cytosol)
   Genes: UM146_05645

24. 2-octaprenyl-6-methoxyphenol hydroxylase
   2-Octaprenyl-6-methoxyphenol + 0.5 O2 → 2-Octaprenyl-6-methoxy-1,4-benzoquinol  (cytosol)
   Genes: UM146_01990

25. 2-Octaprenyl-6-methoxy-benzoquinol methylase, EC 2.1.1.201
   2-Octaprenyl-6-methoxy-1,4-benzoquinol + S-Adenosyl-L-methionine → 2-Octaprenyl-3-methyl-6-methoxy- 1,4-benzoquinol + S-Adenosyl-L-homocysteine + H+  (cytosol)
   Genes: ubiE [UM146_19430]

26. 2-Octaprenyl-3-methyl-6-methoxy-1,4-benzoquinol hydroxylase
   2-Octaprenyl-3-methyl-6-methoxy- 1,4-benzoquinol + 0.5 O2 → 2-Octaprenyl-3-methyl-5-hydroxy-6-methoxy-1,4-benzoquinol  (cytosol)
   Genes: ubiF [UM146_14240]

27. 3-Dimethylubiquinonol 3-methyltransferase, EC 2.1.1.64
   2-Octaprenyl-3-methyl-5-hydroxy-6-methoxy-1,4-benzoquinol + S-Adenosyl-L-methionine → S-Adenosyl-L-homocysteine + H+ + Ubiquinol-8  (cytosol)
   Genes: UM146_05645

28. 2-Octaprenyl-3-methyl-6-methoxy-1,4-benzoquinol hydroxylase (anaerobic)
   2-Octaprenyl-3-methyl-6-methoxy- 1,4-benzoquinol + 2 ATP + 3 H2O + NAD+ → 2-Octaprenyl-3-methyl-5-hydroxy-6-methoxy-1,4-benzoquinol + 2 ADP + 3 H+ + NADH + 2 Phosphate  (cytosol)

29. 2-octaprenyl-6-methoxyphenol hydroxylase (anaerobic)
   2-Octaprenyl-6-methoxyphenol + 2 ATP + 3 H2O + NAD+ → 2-Octaprenyl-6-methoxy-1,4-benzoquinol + 2 ADP + 3 H+ + NADH + 2 Phosphate  (cytosol)

30. 2-Octaprenylphenol hydroxylase (anaerobic)
   2-Octaprenylphenol + 2 ATP + 3 H2O + NAD+ → 2-Octaprenyl-6-hydroxyphenol + 2 ADP + 3 H+ + NADH + 2 Phosphate  (cytosol)

31. Undecaprenyl diphosphate synthase, EC 2.5.1.31
   Farnesyl diphosphate + 8 Isopentenyl diphosphate → 8 Diphosphate + Undecaprenyl diphosphate  (cytosol)
   Genes: UM146_23675

32. Isopentenyl-diphosphate D-isomerase, EC 5.3.3.2
   Isopentenyl diphosphate ⇌ Dimethylallyl diphosphate  (cytosol)
   Genes: UM146_02075

33. 1-hydroxy-2-methyl-2-(E)-butenyl 4-diphosphate reductase (ipdp), EC 1.17.1.2
   1-hydroxy-2-methyl-2-(E)-butenyl 4-diphosphate + H+ + NADH → H2O + Isopentenyl diphosphate + NAD+  (cytosol)
   Genes: ispH [UM146_22915]

34. 2C-methyl-D-erythritol 2,4 cyclodiphosphate dehydratase
   2-C-methyl-D-erythritol 2,4-cyclodiphosphate + NADH → 1-hydroxy-2-methyl-2-(E)-butenyl 4-diphosphate + H2O + NAD+  (cytosol)
   Genes: ispG [UM146_04130]

35. Pyridoxine 5'-phosphate synthase
   1-deoxy-D-xylulose 5-phosphate + NAD+ + O-Phospho-4-hydroxy-L-threonine → CO2 + 2 H2O + H+ + NADH + Pyridoxine 5'-phosphate + Phosphate  (cytosol)
   Genes: pdxA [UM146_23055] and UM146_03900

36. Pyridoxine 5'-phosphate oxidase (anaerboic
   NAD+ + Pyridoxine 5'-phosphate → H+ + NADH + Pyridoxal 5'-phosphate  (cytosol)

37. D-alanine transaminase
   D-Alanine + Pyridoxal 5'-phosphate → Pyridoxamine 5'-phosphate + Pyruvate  (cytosol)
   Genes: glyA [UM146_03965] or UM146_13300

38. Hypothetical enyme, EC 3.1.3.74
   H2O + Pyridoxamine 5'-phosphate → Phosphate + Pyridoxamine  (cytosol)

39. Pyridoxamine kinase, EC 2.7.1.35
   ATP + Pyridoxamine → ADP + H+ + Pyridoxamine 5'-phosphate  (cytosol)
   Genes: pdxK [UM146_04530]

40. Pyridoxamine 5'-phosphate oxidase, EC 1.4.3.5
   H2O + O2 + Pyridoxamine 5'-phosphate → Hydrogen peroxide + Ammonium + Pyridoxal 5'-phosphate  (cytosol)
   Genes: UM146_08960

41. Alanine transaminase
   L-Alanine + Pyridoxal 5'-phosphate → Pyridoxamine 5'-phosphate + Pyruvate  (cytosol)
   Genes: UM146_13300 or glyA [UM146_03965]

42. Pyridoxal 5-phosphate phosphatase, EC 3.1.3.74
   H2O + Pyridoxal 5'-phosphate → Phosphate + Pyridoxal  (cytosol)
   Genes: UM146_15125 or UM146_19265 or UM146_13825

43. Pyridoxal kinase, EC 2.7.1.35
   ATP + Pyridoxal → ADP + H+ + Pyridoxal 5'-phosphate  (cytosol)
   Genes: UM146_08970 or pdxK [UM146_04530]

44. Pyridoxine 5'-phosphate oxidase, EC 1.4.3.5
   O2 + Pyridoxine 5'-phosphate → Hydrogen peroxide + Pyridoxal 5'-phosphate  (cytosol)
   Genes: UM146_08960

45. Pyridoxine 5-phosphate phosphatase, EC 3.1.3.74
   H2O + Pyridoxine 5'-phosphate → Phosphate + Pyridoxine  (cytosol)
   Genes: UM146_13825

46. Pyridoxine kinase, EC 2.7.1.35
   ATP + Pyridoxine → ADP + H+ + Pyridoxine 5'-phosphate  (cytosol)
   Genes: pdxK [UM146_04530]

47. Thiazole phosphate synthesis
   ATP + Dehydroglycine + 1-deoxy-D-xylulose 5-phosphate + H+ + IscS with bound sulfur + NADPH → 4-Methyl-5-(2-phosphoethyl)-thiazole + AMP + CO2 + 2 H2O + IscS sulfur acceptor protein + NADP+ + Diphosphate  (cytosol)
   Genes: UM146_04050 and UM146_16705 and thiH [UM146_16720] and UM146_15245 and UM146_16710

48. Thiamine-phosphate diphosphorylase, EC 2.5.1.3
   2-Methyl-4-amino-5-hydroxymethylpyrimidine diphosphate + 4-Methyl-5-(2-phosphoethyl)-thiazole + H+ → Diphosphate + Thiamin monophosphate  (cytosol)
   Genes: UM146_16700

49. Thiamine-phosphate kinase, EC 2.7.4.16
   ATP + Thiamin monophosphate → ADP + Thiamine diphosphate  (cytosol)
   Genes: UM146_15275

50. Thiamin pyrophosphatase, EC 3.6.1.-, 3.6.1.15
   H2O + Thiamine diphosphate → H+ + Phosphate + Thiamin monophosphate  (cytosol)
   Genes: UM146_11645

51. ThDP adenylyl transferase, EC 2.7.7
   ADP + H+ + Thiamine diphosphate → Adenosine thiamine triphosphate + Phosphate  (cytosol)

52. ISC Cysteine desulfuration
   L-Cysteine + IscS sulfur acceptor protein → L-Alanine + IscS with bound sulfur  (cytosol)
   Genes: UM146_04050

53. 8-amino-7-oxononanoate synthase, EC 2.3.1.47
   L-Alanine + Pimeloyl-[acyl-carrier protein] → 8-Amino-7-oxononanoate + Acyl carrier protein + CO2  (cytosol)
   Genes: UM146_13770

54. Adenosylmethionine-8-amino-7-oxononanoate transaminase, EC 2.6.1.62
   8-Amino-7-oxononanoate + S-Adenosyl-L-methionine ⇌ S-Adenosyl-4-methylthio-2-oxobutanoate + 7,8-Diaminononanoate  (cytosol)
   Genes: UM146_13780

55. Dethiobiotin synthase, EC 6.3.3.3
   ATP + CO2 + 7,8-Diaminononanoate → ADP + Dethiobiotin + 3 H+ + Phosphate  (cytosol)
   Genes: bioD [UM146_13760]

56. Biotin synthase
   [2Fe-2S] iron-sulfur cluster + S-Adenosyl-L-methionine + Dethiobiotin → [2Fe-1S] desulfurated iron-sulfur cluster + Biotin + 5'-Deoxyadenosine + H+ + L-Methionine  (cytosol)
   Genes: UM146_13775

57. ISC [2Fe-2S] regeneration
   [2Fe-1S] desulfurated iron-sulfur cluster + IscS with bound sulfur + IscU scaffold protein → 4 H+ + IscS sulfur acceptor protein + IscU with bound [2Fe-2S] cluster  (cytosol)
   Genes: UM146_04050 and UM146_04055

58. ISC [2Fe-2S] Synthesis II
   FADH2 + 2 Fe2+ + 2 IscS with bound sulfur + IscU with bound [2Fe-2S] cluster → FAD + 6 H+ + 2 IscS sulfur acceptor protein + IscU with two bound [2Fe-2S] clusters  (cytosol)
   Genes: cyaY [UM146_19160] and UM146_04050 and UM146_04055

59. ISC [4Fe-4S] Reduction
   FADH2 + 2 H+ + IscU with two bound [2Fe-2S] clusters → FAD + IscU with bound [4Fe-4S] cluster  (cytosol)
   Genes: UM146_04055

60. ISC [4Fe-4S] Transfer
   4 H+ + IscU with bound [4Fe-4S] cluster → [4Fe-4S] iron-sulfur cluster + IscU scaffold protein  (cytosol)
   Genes: iscA [UM146_04060] and UM146_04055

61. Iron-sulfur cluster damage (peroxide, spontaneous)
   2 [4Fe-4S] iron-sulfur cluster + Hydrogen peroxide + 2 H+ → 2 [3Fe-4S] damaged iron-sulfur cluster + 2 Iron (Fe3+) + 2 H2O  (cytosol)
   Genes: none (spontaneous)

62. Iron-sulfur cluster repair
   [3Fe-4S] damaged iron-sulfur cluster + Fe2+ → [4Fe-4S] iron-sulfur cluster  (cytosol)
   Genes: UM146_21330

63. Iron-sulfur cluster damage (nitrous oxide, spontaneous)
   2 [4Fe-4S] iron-sulfur cluster + 2 H+ + 2 Nitric oxide → 2 [3Fe-4S] damaged iron-sulfur cluster + 2 Iron (Fe3+) + H2O + Nitrous oxide  (cytosol)
   Genes: none (spontaneous)

64. Fe(III) reduction
   FADH2 + 2 Iron (Fe3+) → FAD + 2 Fe2+ + 2 H+  (cytosol)
   Genes: fre [UM146_19475]

65. Ferrochelatase, EC 4.99.1.1
   Fe2+ + Protoporphyrin → 2 H+ + Protoheme  (cytosol)
   Genes: hemH [UM146_14985]

66. ISC [2Fe-2S] Synthesis
   FADH2 + 2 Fe2+ + 2 IscS with bound sulfur + IscU scaffold protein → FAD + 6 H+ + 2 IscS sulfur acceptor protein + IscU with bound [2Fe-2S] cluster  (cytosol)
   Genes: cyaY [UM146_19160] and UM146_04050 and UM146_04055

67. ISC [2Fe-2S] Transfer
   4 H+ + IscU with bound [2Fe-2S] cluster → [2Fe-2S] iron-sulfur cluster + IscU scaffold protein  (cytosol)
   Genes: iscA [UM146_04060] and UM146_04055

68. SUF [2Fe-2S] Synthesis
   ATP + FADH2 + 2 Fe2+ + H2O + SufBCD scaffold complex + 2 SufSE with bound sulfur → ADP + FAD + 7 H+ + Phosphate + SufBCD with bound [2Fe-2S] cluster + 2 SufSE sulfur acceptor complex  (cytosol)
   Genes: cyaY [UM146_19160] and UM146_08740 and sufC [UM146_08745] and UM146_08750 and UM146_08760 and UM146_08755

69. SUF [2Fe-2S] Synthesis II
   ATP + FADH2 + 2 Fe2+ + H2O + SufBCD with bound [2Fe-2S] cluster + 2 SufSE with bound sulfur → ADP + FAD + 7 H+ + Phosphate + SufBCD with two bound [2Fe-2S] clusters + 2 SufSE sulfur acceptor complex  (cytosol)
   Genes: cyaY [UM146_19160] and UM146_08740 and sufC [UM146_08745] and UM146_08750 and UM146_08760 and UM146_08755

70. SUF [4Fe-4S] Reduction
   FADH2 + 2 H+ + SufBCD with two bound [2Fe-2S] clusters → FAD + SufBCD with bound [4Fe-4S] cluster  (cytosol)
   Genes: UM146_08740 and sufC [UM146_08745] and UM146_08750

71. SUF [4Fe-4S] Transfer
   4 H+ + SufBCD with bound [4Fe-4S] cluster → [4Fe-4S] iron-sulfur cluster + SufBCD scaffold complex  (cytosol)
   Genes: sufA [UM146_08735] and UM146_08740 and sufC [UM146_08745] and UM146_08750

72. Lipoate synthase
   [4Fe-4S] iron-sulfur cluster + 2 S-Adenosyl-L-methionine + H+ + NAD+ + Octanoate (protein bound) → [2Fe-2S] iron-sulfur cluster + 2 5'-Deoxyadenosine + 2 Fe2+ + Lipoate (protein bound) + 2 L-Methionine + NADH  (cytosol)
   Genes: UM146_14375

73. 5'-deoxyadenosine nuclosidase
   5'-Deoxyadenosine + H2O → 5'-deoxyribose + Adenine  (cytosol)
   Genes: UM146_23610

74. Sirohydrochlorin ferrochelatase, EC 4.99.1.4
   Fe2+ + Sirohydrochlorin → 3 H+ + Siroheme  (cytosol)
   Genes: cysG [UM146_16925]

75. SUF [2Fe-2S] regeneration
   [2Fe-1S] desulfurated iron-sulfur cluster + ATP + H2O + SufBCD scaffold complex + SufSE with bound sulfur → ADP + 5 H+ + Phosphate + SufBCD with bound [2Fe-2S] cluster + SufSE sulfur acceptor complex  (cytosol)
   Genes: UM146_08740 and sufC [UM146_08745] and UM146_08750 and UM146_08760 and UM146_08755

76. SUF [2Fe-2S] Transfer
   4 H+ + SufBCD with bound [2Fe-2S] cluster → [2Fe-2S] iron-sulfur cluster + SufBCD scaffold complex  (cytosol)
   Genes: sufA [UM146_08735] and UM146_08740 and sufC [UM146_08745] and UM146_08750

77. SUF Cysteine desulfuration
   L-Cysteine + SufSE sulfur acceptor complex → L-Alanine + SufSE with bound sulfur  (cytosol)
   Genes: UM146_08760 and UM146_08755

78. MoaD sulfuration (nadh, assumed)
   IscS with bound sulfur + MoaD Protein with bound AMP + NADH → AMP + IscS sulfur acceptor protein + MoaD Protein with thiocarboxylate + NAD+  (cytosol)
   Genes: UM146_04050 and moaD [UM146_13725]

79. Molybdopterin synthase
   Cyclic pyranopterin monophosphate + Copper + 2 MoaD Protein with thiocarboxylate → 5 H+ + 2 MoaD Protein with carboxylate + Molybdopterin  (cytosol)
   Genes: moaD [UM146_13725] and moaE [UM146_13720]

80. Molybdopterin synthase sulfurylase
   ATP + H+ + MoaD Protein with carboxylate → MoaD Protein with bound AMP + Diphosphate  (cytosol)
   Genes: UM146_13520

81. Molybdopterin adenylyltransferase, EC 2.7.7.75
   ATP + H+ + Molybdopterin → Adenylated molybdopterin + Diphosphate  (cytosol)
   Genes: mogA [UM146_22820]

82. Bis-molybdenum cofactor synthase
   Molybdenum cofactor + Adenylated molybdopterin → AMP + Bis-molybdenum cofactor + Copper  (cytosol)
   Genes: UM146_13515

83. Bis-molybdopterin guanine dinucleotide synthase (single GDP)
   Bis-molybdenum cofactor + GTP + H+ → Bis-molybdopterin mono-guanine dinucleotide + Diphosphate  (cytosol)
   Genes: mobA [UM146_19515] or (mobA [UM146_19515] and UM146_19510)

84. Bis-molybdopterin guanine dinucleotide synthase
   Bis-molybdopterin mono-guanine dinucleotide + GTP + H+ → Bis-molybdopterin guanine dinucleotide + Diphosphate  (cytosol)
   Genes: mobA [UM146_19515] or (mobA [UM146_19515] and UM146_19510)

85. Tungsten bispterin cofactor synthase
   Adenylated molybdopterin + Tungsten binding cofactor → AMP + Tungsten bispterin cofactor + Copper  (cytosol)
   Genes: UM146_13515

86. Tungsten bispterin guanine dinucleotide synthase (single GDP)
   Tungsten bispterin cofactor + GTP + H+ → Tungsten bispterin cofactor mono-guanine dinucleotide + Diphosphate  (cytosol)
   Genes: mobA [UM146_19515] or (mobA [UM146_19515] and UM146_19510)

87. Tungsten bispterin guanine dinucleotide synthase
   Tungsten bispterin cofactor mono-guanine dinucleotide + GTP + H+ → Tungsten bispterin cofactor guanine dinucleotide + Diphosphate  (cytosol)
   Genes: mobA [UM146_19515] or (mobA [UM146_19515] and UM146_19510)

88. Molybdenum cofactor synthase
   2 H+ + Molybdate + Adenylated molybdopterin → AMP + Copper + H2O + Molybdenum cofactor  (cytosol)
   Genes: UM146_13515

89. Molybdopterin cytidine dinucleotide synthase
   CTP + H+ + Molybdenum cofactor → Molybdopterin cytosine dinucleotide + Diphosphate  (cytosol)
   Genes: UM146_02135

90. Molybdopterin guanine dinucleotide synthase
   GTP + H+ + Molybdenum cofactor → Molybdopterin guanine dinucleotide + Diphosphate  (cytosol)
   Genes: mobA [UM146_19515] or (mobA [UM146_19515] and UM146_19510)

91. Tungsten pterin cofactor synthase
   2 H+ + Adenylated molybdopterin + Tungstate → AMP + Copper + H2O + Tungsten binding cofactor  (cytosol)
   Genes: UM146_13515

92. Thiazole phosphate synthesis
   ATP + L-Cysteine + 1-deoxy-D-xylulose 5-phosphate + L-Tyrosine → 4-Hydroxy-benzyl alcohol + 4-Methyl-5-(2-phosphoethyl)-thiazole + L-Alanine + AMP + CO2 + H2O + H+ + Diphosphate  (cytosol)
   Genes: UM146_04050 and UM146_16705 and (thiH [UM146_16720] and thiG [UM146_16715]) and UM146_15245 and UM146_16710

93. Gamma-glutamylcysteine synthetase, EC 6.3.2.2
   ATP + L-Cysteine + L-Glutamate → ADP + Gamma-L-Glutamyl-L-cysteine + H+ + Phosphate  (cytosol)
   Genes: UM146_03135

94. Glutathione synthetase, EC 6.3.2.3
   ATP + Gamma-L-Glutamyl-L-cysteine + Glycine → ADP + Reduced glutathione + H+ + Phosphate  (cytosol)
   Genes: UM146_01780

95. Formaldehyde glutathione ligase (spontaneous), EC 4.4.1.22
   Formaldehyde + Reduced glutathione ⇌ Hydroxymethylglutathione  (cytosol)
   Genes: none (spontaneous)

96. Formaldehyde dehydrogenase, EC 1.1.1.284
   Hydroxymethylglutathione + NAD+ ⇌ S-Formylglutathione + H+ + NADH  (cytosol)
   Genes: UM146_15565

97. S-Formylglutathione hydralase, EC 3.1.2.12
   S-Formylglutathione + H2O → Formate + Reduced glutathione + H+  (cytosol)
   Genes: UM146_06020 or UM146_15570

98. Glutathione oxidoreductase, EC 1.8.1.7
   Oxidized glutathione + H+ + NADPH ⇌ 2 Reduced glutathione + NADP+  (cytosol)
   Genes: UM146_17635

99. Glutamyl-tRNA synthetase, EC 6.1.1.17, 6.1.1.24
   ATP + L-Glutamate + TRNA (Glu) → AMP + L-Glutamyl-tRNA(Glu) + Diphosphate  (cytosol)
   Genes: gltX [UM146_04610]

100. Glutamyl-tRNA reductase, EC 1.2.1.70
   L-Glutamyl-tRNA(Glu) + H+ + NADPH → L-Glutamate 1-semialdehyde + NADP+ + TRNA (Glu)  (cytosol)
   Genes: hemA [UM146_11010]

101. Glutamate-1-semialdehyde aminotransferase, EC 5.4.3.8
   L-Glutamate 1-semialdehyde ⇌ 5-Amino-4-oxopentanoate  (cytosol)
   Genes: UM146_23585

102. Porphobilinogen synthase, EC 4.2.1.24
   2 5-Amino-4-oxopentanoate → 2 H2O + H+ + Porphobilinogen  (cytosol)
   Genes: UM146_15515

103. Hydroxymethylbilane synthase, EC 2.5.1.61, 4.3.1.8
   H2O + 4 Porphobilinogen → Hydroxymethylbilane + 4 Ammonium  (cytosol)
   Genes: hemC [UM146_19150]

104. Uroporphyrinogen-III synthase, EC 4.2.1.75
   Hydroxymethylbilane → H2O + Uroporphyrinogen III  (cytosol)
   Genes: hemD [UM146_19145]

105. Uroporphyrinogen methyltransferase, EC 2.1.1.107
   2 S-Adenosyl-L-methionine + Uroporphyrinogen III → 2 S-Adenosyl-L-homocysteine + Dihydrosirohydrochlorin + H+  (cytosol)
   Genes: UM146_19140 or cysG [UM146_16925]

106. Sirohydrochlorin dehydrogenase (NAD), EC 1.3.1.76
   Dihydrosirohydrochlorin + NAD+ → H+ + NADH + Sirohydrochlorin  (cytosol)
   Genes: cysG [UM146_16925]

107. Sirohydrochlorin cobaltochelatase, EC 4.99.1.3
   Co2+ + Dihydrosirohydrochlorin → Cobalt-precorrin-2 + 2 H+  (cytosol)
   Genes: cysG [UM146_16925]

108. Uroporphyrinogen decarboxylase (uroporphyrinogen III), EC 4.1.1.37
   4 H+ + Uroporphyrinogen III → 4 CO2 + Coproporphyrinogen III  (cytosol)
   Genes: hemE [UM146_16680]

Subsystem: Cofactor and Prosthetic Group Biosynthesis